RHEA:52616: glycoprotein-mannosyl O(6)-kinase

Enzyme classification: EC 2.7.1.183, glycoprotein-mannosyl O(6)-kinase
Equation: 3-O-[beta-D-GalNAc-(1->3)-beta-D-GlcNAc-(1->4)-alpha-D-Man]-L-Thr-[protein] + ATP = 3-O-[beta-D-GalNAc-(1->3)-beta-D-GlcNAc-(1->4)-(O-6-P-alpha-D-Man)]-Thr-[protein] + ADP + H(+)
Left side:
- 3-O-[beta-D-GalNAc-(1->3)-beta-D-GlcNAc-(1->4)-alpha-D-Man]-L-Thr-[protein]: GENERIC:13308; reactive part N-acetyl-beta-D-galactosaminyl-(1->3)-N-acetyl-beta-D-glucosaminyl-(1->4)-alpha-D-mannosyl-L-threonine residue (CHEBI:136709)
- ATP [ATP(4−)]: CHEBI:30616; formula C10H12N5O13P3, charge -4; SMILES Nc1ncnc2c1ncn2[C@@H]1O[C@H](COP(=O)([O-])OP(=O)([O-])OP(=O)([O-])[O-])[C@@H](O)[C@H]1O
Right side:
- 3-O-[beta-D-GalNAc-(1->3)-beta-D-GlcNAc-(1->4)-(O-6-P-alpha-D-Man)]-Thr-[protein]: GENERIC:13309; reactive part N-acetyl-beta-D-galactosaminyl-(1->3)-N-acetyl-beta-D-glucosaminyl-(1->4)-6-O-phospho-alpha-D-mannosyl-L-threonine residue (CHEBI:136710)
- ADP [ADP(3−)]: CHEBI:456216; formula C10H12N5O10P2, charge -3; SMILES Nc1ncnc2c1ncn2[C@@H]1O[C@H](COP(=O)([O-])OP(=O)([O-])[O-])[C@@H](O)[C@H]1O
- H(+) [hydron]: CHEBI:15378; formula H, charge 1; SMILES [H+]
Reaction SMILES (left to right): *N[C@H](C(*)=O)[C@@H](C)O[C@H]1O[C@H](CO)[C@@H](O[C@@H]2O[C@H](CO)[C@@H](O)[C@H](O[C@@H]3O[C@H](CO)[C@H](O)[C@H](O)[C@H]3NC(C)=O)[C@H]2NC(C)=O)[C@H](O)[C@@H]1O.NC1=NC=NC2=C1N=CN2[C@@H]1O[C@H](COP(=O)([O-])OP(=O)([O-])OP(=O)([O-])[O-])[C@@H](O)[C@H]1O>>*N[C@H](C(*)=O)[C@@H](C)O[C@H]1O[C@H](COP(=O)([O-])[O-])[C@@H](O[C@@H]2O[C@H](CO)[C@@H](O)[C@H](O[C@@H]3O[C@H](CO)[C@H](O)[C@H](O)[C@H]3NC(C)=O)[C@H]2NC(C)=O)[C@H](O)[C@@H]1O.NC1=NC=NC2=C1N=CN2[C@@H]1O[C@H](COP(=O)([O-])OP(=O)([O-])[O-])[C@@H](O)[C@H]1O.[H+]
Status: approved, chemically balanced.
Cross-references: MetaCyc RXN-19397; KEGG R11400; KEGG R12293

Enzymes curated in Swiss-Prot (7 proteins, 7 organisms):
- Homo sapiens (Human): POMK, Protein O-mannose kinase (Q9H5K3; experimental; PMID:23929950)
- Danio rerio (Zebrafish) (Brachydanio rerio): pomk, Protein O-mannose kinase (Q5U3W1)
- Gallus gallus (Chicken): POMK, Protein O-mannose kinase (Q5F349)
- Macaca fascicularis (Crab-eating macaque) (Cynomolgus monkey): POMK, Protein O-mannose kinase (Q95JJ0)
- Mus musculus (Mouse): Pomk, Protein O-mannose kinase (Q3TUA9)
- Rattus norvegicus (Rat): Pomk, Protein O-mannose kinase (Q4V8A9)
- Xenopus laevis (African clawed frog): pomk, Protein O-mannose kinase (Q5HZP7)

Literature: PMID:28251761, PMID:32975514, PMID:23929950
